eugenyl-O-beta-D-glucopyranoside (cpd36041) in ModelSEED biochemistry

formula C16H22O7, charge 0, mass 326.346; SMILES C=CCc1ccc(O[C@@H]2O[C@H](CO)[C@@H](O)[C@H](O)[C@H]2O)c(OC)c1; InChIKey VADSVXSGIFBZLI-IBEHDNSVSA-N

Synonyms: eugenol O-beta-D-glucopyranoside; eugenol beta-glucoside

MetaCyc CPD-19195

Formed in:
- UDP-glucose + Eugenol => UDP + H+ + eugenyl-O-beta-D-glucopyranoside (rxn57117)
Consumed in:
- UDP-xylose + eugenyl-O-beta-D-glucopyranoside <=> UDP + H+ + eugenol O-beta-D-xylopyranosyl-(1->6)-O-beta-D-glucopyranoside (rxn60359)